Curated chemical-gene interactions, Comparative Toxicogenomics Database
Organism: Rattus norvegicus

The compound results in decreased activity of protein:
- Gsta2, Gsta3, Gstm1, Gstm2, Gstp1 (PMID 8620581)

Compound: 2-allylphenol (MeSH C099328)
